N-Hydroxy-L-tryptophan (cpd20964) in ModelSEED biochemistry

formula C11H11N2O3, charge -1, mass 220.0; SMILES O=C([O-])[C@H](Cc1c[nH]c2ccccc12)NO; InChIKey PNBGTYVVHKDDFM-JTQLQIEISA-M

Synonyms: N2-hydroxy-L-tryptophan; N-hydroxy-L-tryptophanate

KEGG C19716; MetaCyc CPD-13026; ChEBI 58728

Formed in:
- NADPH + O2 + L-Tryptophan => H2O + NADP + N-Hydroxy-L-tryptophan (rxn16426, EC 1.14.13.125)
- O2 + L-Tryptophan + Reduced flavin <=> H2O + 2 H+ + Flavin + N-Hydroxy-L-tryptophan (rxn46851)
- O2 + L-Tryptophan + reduced [NADPH--hemoprotein reductase] <=> H2O + 2 H+ + N-Hydroxy-L-tryptophan + oxidized [NADPH--hemoprotein reductase] (rxn49662)
Consumed in:
- NADPH + O2 + H+ + N-Hydroxy-L-tryptophan => H2O + NADP + N,N-Dihydroxy-L-tryptophan (rxn16427, EC 1.14.13.125)
- O2 + N-Hydroxy-L-tryptophan + Reduced flavin <=> H2O + H+ + Flavin + N,N-Dihydroxy-L-tryptophan (rxn40526)
- O2 + N-Hydroxy-L-tryptophan + reduced [NADPH--hemoprotein reductase] <=> H2O + H+ + N,N-Dihydroxy-L-tryptophan + oxidized [NADPH--hemoprotein reductase] (rxn49663)